3-oxo-choloyl-CoA (cpd22039) in ModelSEED biochemistry

formula C45H68N7O20P3S, charge -4, mass 1155.0; SMILES C[C@H](CCC(=O)SCCNC(=O)CCNC(=O)[C@H](O)C(C)(C)COP(=O)([O-])OP(=O)([O-])OC[C@H]1O[C@@H](n2cnc3c(N)ncnc32)[C@H](O)[C@@H]1OP(=O)([O-])[O-])[C@H]1CC[C@H]2[C@@H]3[C@H](O)C[C@@H]4CC(=O)CC[C@]4(C)[C@H]3C[C@H](O)[C@]12C; InChIKey DABYNUYNLLSQQV-QROUSYAVSA-J

Synonyms: 3-dehydrocholoyl-CoA; 3-dehydrocholyl-CoA(4-); 3-oxo-cholyl-CoA; 3-oxo-cholyl-CoA(4-); 3-oxocholoyl-CoA; 7-alpha,12-alpha-dihydroxy-3-oxo-4-cholenyl-CoA; 7alpha,12alpha-dihydroxy-3-oxochol-24-oyl-CoA

MetaCyc 3-OXO-CHOLYL-COA; ChEBI 136700

Formed in:
- Choloyl-CoA + NAD-P-OR-NOP <=> H+ + 3-oxo-choloyl-CoA + NADH-P-OR-NOP (rxn19221, EC 1.1.1.-)
- NADP + Choloyl-CoA <=> NADPH + H+ + 3-oxo-choloyl-CoA (rxn36657, EC 1.1.1.-)
- NAD + Choloyl-CoA <=> NADH + H+ + 3-oxo-choloyl-CoA (rxn36658, EC 1.1.1.-, 1.1.1.395)
Consumed in:
- NAD + 3-oxo-choloyl-CoA <=> NADH + H+ + 3-oxo-delta4-cholyl-CoA (rxn19220, EC 1.3.1.115)
- NAD + 3-oxo-choloyl-CoA <=> NADH + H+ + 7alpha,12alpha-dihydroxy-3-oxochol-4-en-24-oyl-CoA (rxn54138)